Compound: Phosphonic acid
KEGG compound C06701
Also called: Phosphonate; Phosphorous acid; Phosphite

## Properties
- Formula: H3PO3
- Exact mass: 81.9820
- Mol weight: 82.00

## Reactions
- Phosphonic acid + NAD+ + H2O <=> Orthophosphate + NADH + H+ (R05746, EC 1.20.1.1)

## Classification
- Pesticides > Pesticides > Fungicides > Others

## Cross-references
- CAS: 13598-36-2
- PubChem: 8926
- ChEBI: 16215 44976
- PDB-CCD: 2PO[PDBj] PHS[PDBj]
- J-GLOBAL: J96.461A
